Pathway figure: Diagrammatic illustration of the hexosamine biosynthetic pathway (HBP) and O-GlcNAcylation
Paper: Impact of protein O-GlcNAcylation on neural tube malformation in diabetic embryopathy. Gyuyoup Kim, et al. Sci Rep. 2017;7:11107. PMC5593976, F1

Caption: Diagrammatic illustration of the hexosamine biosynthetic pathway (HBP) and O-GlcNAcylation. GlcNAc, generated from HBP, is added to a protein on serine (S) and threonine (T) residues by O-GlcNAc transferase (OGT). This process can be inhibited by ST045849. GlcNAc can be removed from the protein by O-GlcNAcase (OGA), which can be inhibited by Tiamet-G. P, phosphate. UDP, uridine diphosphate.
